3-Indoleacetonitrile (cpd01881) in ModelSEED biochemistry

formula C10H8N2, charge 0, mass 156.0; SMILES N#CCc1c[nH]c2ccccc12; InChIKey DMCPFOBLJMLSNX-UHFFFAOYSA-N

Synonyms: (Indol-3-yl)acetonitrile; (Indole-3-yl)acetonitrile; (indol-3-yl)acetonitrile; (indole-3-yl)acetonitrile; 1H-indol-3-ylacetonitrile; 3-(cyanomethyl)indole; 3-indolylacetonitrile; IAN

KEGG C02938; MetaCyc INDOLEYL-CPD; ChEBI 17566; BiGG ind3acnl

Formed in:
- Indole-3-acetamide <=> H2O + 3-Indoleacetonitrile (rxn02823, EC 4.2.1.84)
- 3-Indoleacetaldoxime => H2O + 3-Indoleacetonitrile (rxn02864, EC 4.99.1.6)
- H2O + Glucobrassicin <=> D-Glucose + Sulfate + H+ + S + 3-Indoleacetonitrile (rxn02865, EC 3.2.1.147)
- H2O + Glucobrassicin <=> Sulfate + H+ + S + beta-D-Glucose + 3-Indoleacetonitrile (rxn15446, EC 3.2.1.147)
- H2O + Glucobrassicin <=> Sulfate + H+ + S + 3-Indoleacetonitrile + alpha-D-Glucose (rxn15447, EC 3.2.1.147)
- (Z)-3-indoleacetaldoxime => H2O + 3-Indoleacetonitrile (rxn23702, EC 4.99.1.6)
- H2O + indol-3-ylacetothiohydroxamate-O-sulfonate => D-Glucose + Sulfate + H2S + 3-Indoleacetonitrile (rxn32927, EC 3.2.1.147)
- 3-Indoleacetonitrile [inside] <=> 3-Indoleacetonitrile [outside] (rxn33336)
- indol-3-ylacetothiohydroxamate-O-sulfonate => Sulfate + S + 3-Indoleacetonitrile (rxn43283)
Consumed in:
- 2 H2O + 3-Indoleacetonitrile => NH3 + Indoleacetate (rxn02219, EC 3.5.5.1)
- GSH + 3-Indoleacetonitrile <=> 2 H+ + 2-amino-4-({1-[(carboxymethyl)carbamoyl]-2-{[cyano(1H-indol-3-yl)methyl]sulfanyl}ethyl}carbamoyl)butanoic acid (rxn22033)
- 3-Indoleacetonitrile => indol-3-ylacetothiohydroxamate-O-sulfonate (rxn27075)
- 3-Indoleacetonitrile => NH3 + Indoleacetate (rxn30788)
- H+ + 3-Indoleacetonitrile + Flavin <=> Reduced flavin + dehydro(indole-3-yl)acetonitrile (rxn42752)
- O2 + 3-Indoleacetonitrile + Reduced flavin <=> H2O + H+ + Flavin + 2-hydroxy-2-(1H-indol-3-yl)acetonitrile (rxn44516)